mir132-1 (ZFIN:ZDB-MIRNAG-081203-18)
Organism: Danio rerio
Type: Gene Ontology causal activity model

Annotated activities:
- dre-mir-132-1 acts causally upstream of or within miRNA-mediated post-transcriptional gene silencing [PMID 25132384]
- dre-mir-132-1 acts causally upstream of or within cerebellum vasculature development [PMID 28429770]
- dre-mir-132-1 acts causally upstream of or within regulation of gliogenesis [PMID 25132384]